A biochemical reaction

[Equation]
Palmitoleoyl-CoA + 2 Ferrocytochrome b5 + Oxygen + 2 H+ <=> (9Z,12Z)-Hexadeca-9,12-dienoyl-CoA + 2 Ferricytochrome b5 + 2 H2O

[Compounds]
- H2O (C00001, H2O)
- Oxygen (C00007, O2)
- H+ (C00080, H)
- Ferricytochrome b5 (C00996)
- Ferrocytochrome b5 (C00999)
- (9Z,12Z)-Hexadeca-9,12-dienoyl-CoA (C21000, C37H62N7O17P3S)
- Palmitoleoyl-CoA (C21072, C37H64N7O17P3S)

[Substrate-product pairs]
- (9Z,12Z)-Hexadeca-9,12-dienoyl-CoA / Palmitoleoyl-CoA (RC00917)

The reaction described above: palmitoleoyl-CoA,ferrocytochrome b5:oxygen oxidoreductase (12,13 cis-dehydrogenating)
KEGG reaction R11044

[Enzymes]
- acyl-CoA (9+3)-desaturase (EC 1.14.19.6)

[Orthologs]
- omega-6 fatty acid desaturase / acyl-lipid omega-6 desaturase (Delta-12 desaturase) (FAD2, K10256): Arabidopsis FAD2

[Cross-references]
- RHEA: 45099
